Complex: Ksr1-PP2A core enzyme complex (Ppp2r1a, Ppp2ca), untreated
Organism: Mus musculus
Source: CORUM 5.0

Subunits:
1. Ksr1
2. Ppp2ca
3. Ppp2r1a